Candidate Homo sapiens genes, from OCR of the figure and alias matching: SMO, SMURF2, PIAS3, PIAS1, SMAD4, CDH1, ZEB2

Caption: SUMOylation system and TGFβ-signaling interplay in the context of induction of epithelial-mesenchymal transition (EMT). Six schematic models summarizing how the SUMO system and TGFβ pathway collaborate or antagonize each other in controlling transcriptional responses that are critical for EMT induction. Briefly, multiple components of the TGFβ signaling axis (in centre) as well as EMT-inducing transcription factors (EMT-TFs) can be targeted by the SUMO system with diverse consequences for EMT-related events. TGFβ signaling has also been shown to regulate the ability of the SUMO system in targeting such substrates. (1) TβRI as a target of the SUMO system: Lysine residues downstream of kinase domain of TβRI are targets of SUMOylation which can promote the receptor kinase activity and downstream signaling events including R-Smad phosphorylation and transcriptional activity []. (2) Smad4 is a target of SUMOylation: The SUMO system targets two Lysine residues in Smad4 for SUMOylation that may lead to diametrically opposite effect on TGFβ signaling depending on cell type and context [,,,]. (3) The SUMO system and Smad3: Studies have suggested that Smad3 is SUMOylated, which suppresses Smad3's ability to mediate TGFβ signaling []. (4) The HECT-containing ubiquitin E3 ligase Smurf2 as a target of the SUMO pathway: Ubc9, promoted by PIAS3, targets specific lysine residues within Smurf2 for SUMOylation. SUMOylation promotes the ability of Smurf2 to reduce the protein abundance of TβRI. Overall, SUMOylation promotes the ability of Smurf2 to suppress TGFβ-Smad-induced EMT [,]. (5) The transcriptional coregulator SnoN and the SUMO system: Two distinct SUMO E3 ligases, PIAS1 and TIF1γ, promote the SUMOylation of both Lysine residues 50 and 383 on SnoN. SUMOylation is critical for the ability of SnoN to suppress TGFβ-induced EMT. In order to induce EMT, TGFβ signaling suppresses SnoN SUMOylation at least in part by increasing the protein turnover of its SUMO E3 ligase PIAS1 [,,]. (6) SUMOylation regulates the activity of several EMT inducing transcription factors: TGFβ-induced expression of Snail, Slug, and Zeb2 contribute significantly to EMT induction. Snail, Slug and Zeb2 are targets of the SUMO system. SUMOylation promotes the ability of Snail and Slug to induce EMT, while suppressing Zeb2 role in EMT progression [,,].
Paper: The SUMO System and TGFβ Signaling Interplay in Regulation of Epithelial-Mesenchymal Transition: Implications for Cancer Progression. Ayan Chanda, et al. Cancers (Basel). 2018 Aug;10(8):264. PMC6115711, Figure 3
Pathway figure: SUMOylation system and TGFB signaling interplay
